Caption: Model for the regulation of Hippo signaling by CEP161. In D. discoideum, CEP161 interacts with Hrk-svk and reduces its auto- and trans-phosphorylation ability presumably leading to an inhibition of the pathway. CEP161 influence on Hippo pathway components is shown in various colors, with black pointed arrows for direct interactions and red blunt lines indicating inhibitory interactions and blue arrows point to the affected functions.
Paper: The centrosomal component CEP161 of Dictyostelium discoideum interacts with the Hippo signaling pathway . Salil K. Sukumaran, et al. Cell Cycle. 2015 Apr 1;14(7):1024-1035. PMC4614953, F6
Pathway figure: Model for the regulation of Hippo signaling by CEP161
